Increase, platelet aggregation
Key event 1375, AOP-Wiki

Level of organisation: Tissue
Upstream events: Activation, PTGS-1 (Prostaglandin-endoperoxide synthase 1)
Downstream events: Inhibit, gastric ulcer formation

Part of:
- Gastric ulcer formation (AOP 217, as key event)